MNXR119498: reaction in the MetaNetX namespace

Reaction: 2-hydroxyspheroidene + 2 an oxidized ferredoxin [iron-sulfur] cluster + H2O = 2 a reduced ferredoxin [iron-sulfur] cluster + 2 H(+) + spheroidene + O2
Mass and charge balanced.
Compounds:
- 2-hydroxyspheroidene (MNXM148508; chebi:91221), C41H60O2, charge 0, SMILES COC(C)(C)C(O)/C=C/C(C)=C/C=C/C(C)=C/C=C/C(C)=C/C=C/C=C(C)/C=C/C=C(\C)CC/C=C(\C)CCC=C(C)C
- an oxidized ferredoxin [iron-sulfur] cluster (MNXM178; metacycM:Oxidized-ferredoxins), Fe2S2*8, charge 2, SMILES [*][*][Fe+3]1([*][*])[S-2][Fe+3]([*][*])([*][*])[S-2]1
- H2O (WATER; mnx:WATER), H2O, charge 0, SMILES [H]O[H]
- a reduced ferredoxin [iron-sulfur] cluster (MNXM169; metacycM:Reduced-ferredoxins), Fe2S2*8, charge 1, SMILES [*][*][Fe+2]1([*][*])[S-2][Fe+3]([*][*])([*][*])[S-2]1
- H(+) (MNXM1; mnx:PROTON), H, charge 1, SMILES [H+]
- spheroidene (MNXM2433; chebi:35330), C41H60O, charge 0, SMILES COC(C)(C)C/C=C/C(C)=C/C=C/C(C)=C/C=C/C(C)=C/C=C/C=C(C)/C=C/C=C(\C)CC/C=C(\C)CCC=C(C)C
- O2 (MNXM735438; chebi:15379), O2, charge 0, SMILES O=O

The same reaction in each source database:
- MetaCyc RXN-15623: spheroidene + dioxygen + 2 a reduced ferredoxin [iron-sulfur] cluster + 2 H+ => spheroiden-2-ol + H2O + 2 an oxidized ferredoxin [iron-sulfur] cluster
